Vehicle Emissions (part 6 of 15)
Homo sapiens, Comparative Toxicogenomics Database, MeSH D001335

- [Vehicle Emissions results in increased abundance of Particulate Matter] which results in increased activity of GLB1 protein (PMID 30669248, 31551408)
- [Vehicle Emissions results in increased abundance of Particulate Matter] which results in increased expression of GLOD4 mRNA (PMID 36877189)
- 2-methyl-2H-pyrazole-3-carboxylic acid (2-methyl-4-o-tolylazophenyl)amide inhibits the reaction [Vehicle Emissions results in increased expression of GMNN mRNA] (PMID 28655636)
- [Vehicle Emissions results in increased abundance of Particulate Matter] which results in decreased expression of GMPR2 mRNA (PMID 36877189)
- [Vehicle Emissions results in increased abundance of Particulate Matter] which results in decreased expression of GNAL mRNA (PMID 36877189)
- [Air Pollutants, Occupational results in increased abundance of Vehicle Emissions] which results in increased expression of GNAQ mRNA (PMID 27809917)
- [Vehicle Emissions results in increased abundance of Particulate Matter] which results in decreased expression of GNB1 mRNA (PMID 36877189)
- oxidized-L-alpha-1-palmitoyl-2-arachidonoyl-sn-glycero-3-phosphorylcholine promotes the reaction [Vehicle Emissions affects the expression of GNE mRNA] (PMID 17655762)
- Vehicle Emissions promotes the reaction [oxidized-L-alpha-1-palmitoyl-2-arachidonoyl-sn-glycero-3-phosphorylcholine affects the expression of GNE mRNA] (PMID 17655762)
- [Vehicle Emissions results in increased abundance of Particulate Matter] which results in decreased expression of GNL3L mRNA (PMID 36877189)
- 2-methyl-2H-pyrazole-3-carboxylic acid (2-methyl-4-o-tolylazophenyl)amide inhibits the reaction [Vehicle Emissions results in increased expression of GNPDA2 mRNA] (PMID 28655636)
- [Vehicle Emissions results in increased abundance of Particulate Matter] which results in increased expression of GNPDA2 mRNA (PMID 36877189)
- [Vehicle Emissions results in increased abundance of Particulate Matter] which results in increased expression of GNS mRNA (PMID 36877189)
- [Vehicle Emissions results in increased abundance of Particulate Matter] which results in increased expression of GOSR1 mRNA (PMID 36877189)
- [Vehicle Emissions results in increased abundance of Particulate Matter] which results in decreased expression of GPATCH2L mRNA (PMID 36877189)
- [Air Pollutants, Occupational results in increased abundance of Vehicle Emissions] which results in increased expression of GPBAR1 mRNA (PMID 27809917)
- [Vehicle Emissions results in increased abundance of Particulate Matter] which results in increased expression of GPR155 mRNA (PMID 36877189)
- [Vehicle Emissions results in increased abundance of Nitrogen Dioxide] which results in decreased expression of GPR55 mRNA (PMID 27448387)
- [[Vehicle Emissions results in increased abundance of Air Pollutants] which results in increased abundance of Nitrogen Dioxide] which affects the methylation of GPR75 gene (PMID 38573328)
- [Vehicle Emissions results in increased abundance of Particulate Matter] which results in increased expression of GPR89A mRNA (PMID 36877189)
- [Vehicle Emissions results in increased abundance of Particulate Matter] which results in increased expression of GPX1 mRNA (PMID 29716632)
- [Vehicle Emissions results in increased abundance of Particulate Matter] which results in decreased expression of GPX4 mRNA (PMID 37832483)
- [Vehicle Emissions results in increased abundance of Particulate Matter] which results in decreased expression of GPX4 protein (PMID 37832483)
- 2-methyl-2H-pyrazole-3-carboxylic acid (2-methyl-4-o-tolylazophenyl)amide inhibits the reaction [Vehicle Emissions results in increased expression of GPX8 mRNA] (PMID 28655636)
- [Vehicle Emissions results in increased abundance of Particulate Matter] which results in decreased expression of GRAMD1A mRNA (PMID 36877189)
- [Vehicle Emissions results in increased abundance of Particulate Matter] which results in increased expression of GRAMD4 mRNA (PMID 36877189)
- [Vehicle Emissions results in increased abundance of Particulate Matter] which results in decreased expression of GRB7 mRNA (PMID 36877189)
- [Vehicle Emissions results in increased abundance of Particulate Matter] which results in increased expression of GREM1 mRNA (PMID 38156290)
- [Vehicle Emissions results in increased abundance of Particulate Matter] which results in decreased expression of GRHL1 mRNA (PMID 36877189)
- [Vehicle Emissions results in increased abundance of Particulate Matter] which results in increased expression of GRIP1 mRNA (PMID 36877189)
- [Vehicle Emissions results in increased abundance of Particulate Matter] which results in decreased expression of GRSF1 mRNA (PMID 36877189)
- 2-methyl-2H-pyrazole-3-carboxylic acid (2-methyl-4-o-tolylazophenyl)amide inhibits the reaction [Vehicle Emissions results in decreased expression of GRTP1 mRNA] (PMID 28655636)
- [[Vehicle Emissions results in increased abundance of Particulate Matter] which co-treated with Allergens] results in decreased expression of GSG1L mRNA (PMID 38851342)
- [Vehicle Emissions results in increased abundance of Particulate Matter] which results in decreased expression of GSR mRNA (PMID 37832483)
- [Vehicle Emissions results in increased abundance of Particulate Matter] which results in decreased expression of GSR protein (PMID 37832483)
- [[Vehicle Emissions results in increased abundance of Soot] co-treated with [Air Pollutants results in increased abundance of [Sulfur Dioxide co-treated with Nitrogen Dioxide]]] results in increased expression of GSTA1 mRNA (PMID 35736886)
- [Vehicle Emissions results in increased abundance of Soot] which results in increased expression of GSTA1 mRNA (PMID 35736886)
- GSTM1 mutant form promotes the reaction [Vehicle Emissions results in increased expression of IL1B protein] (PMID 22867088)
- GSTM1 mutant form promotes the reaction [Vehicle Emissions results in increased phosphorylation of MAPK1 protein] (PMID 22867088)
- GSTM1 mutant form promotes the reaction [Vehicle Emissions results in increased phosphorylation of MAPK3 protein] (PMID 22867088)
- GSTP1 gene polymorphism affects the susceptibility to Vehicle Emissions (PMID 20194081)
- GSTP1 gene SNP results in increased susceptibility to Vehicle Emissions (PMID 18950799)
- GSTP1 gene SNP results in increased susceptibility to [[Vehicle Emissions results in increased abundance of Air Pollutants] which results in increased abundance of Nitrogen Dioxide] (PMID 29624745)
- 2-methyl-2H-pyrazole-3-carboxylic acid (2-methyl-4-o-tolylazophenyl)amide inhibits the reaction [Vehicle Emissions results in decreased expression of GSTT1 mRNA] (PMID 28655636)
- [Vehicle Emissions results in increased abundance of Particulate Matter] which results in increased expression of GTF2F1 mRNA (PMID 36877189)
- [Vehicle Emissions results in increased abundance of Particulate Matter] which results in decreased expression of GTPBP1 mRNA (PMID 36877189)
- [Vehicle Emissions results in increased abundance of Particulate Matter] which results in decreased expression of GTPBP3 mRNA (PMID 36877189)
- 2-methyl-2H-pyrazole-3-carboxylic acid (2-methyl-4-o-tolylazophenyl)amide inhibits the reaction [Vehicle Emissions results in increased expression of GTPBP8 mRNA] (PMID 28655636)
- [Vehicle Emissions results in increased abundance of Particulate Matter] which results in decreased expression of GUCD1 mRNA (PMID 36877189)
- Vehicle Emissions inhibits the reaction [Poly I-C results in increased expression of GZMB mRNA] (PMID 23618096)
- Vehicle Emissions inhibits the reaction [Poly I-C results in increased expression of GZMB protein] (PMID 23618096)
- [Vehicle Emissions results in decreased abundance of Particulate Matter] inhibits the reaction [Allergens results in increased expression of H2AC18 mRNA] (PMID 38851342)
- [[Vehicle Emissions results in decreased abundance of Particulate Matter] which co-treated with Allergens] results in increased expression of H2AC18 mRNA (PMID 38851342)
- [[Vehicle Emissions results in increased abundance of Particulate Matter] which co-treated with Allergens] results in increased expression of H2AC18 mRNA (PMID 38851342)
- 2-methyl-2H-pyrazole-3-carboxylic acid (2-methyl-4-o-tolylazophenyl)amide inhibits the reaction [Vehicle Emissions results in decreased expression of H2AC7 mRNA] (PMID 28655636)
- [Vehicle Emissions results in increased abundance of Particulate Matter] which results in increased expression of H2AX protein (PMID 38156290)
- 2-methyl-2H-pyrazole-3-carboxylic acid (2-methyl-4-o-tolylazophenyl)amide inhibits the reaction [Vehicle Emissions results in decreased expression of HACL1 mRNA] (PMID 28655636)
- [Vehicle Emissions results in increased abundance of Particulate Matter] which results in decreased expression of HARS2 mRNA (PMID 36877189)
- 2-methyl-2H-pyrazole-3-carboxylic acid (2-methyl-4-o-tolylazophenyl)amide inhibits the reaction [Vehicle Emissions results in increased expression of HAUS4 mRNA] (PMID 28655636)
- HBEGF protein affects the reaction [Vehicle Emissions results in increased secretion of TGFA protein] (PMID 24555532)
- 2-methyl-2H-pyrazole-3-carboxylic acid (2-methyl-4-o-tolylazophenyl)amide inhibits the reaction [Vehicle Emissions results in decreased expression of HCP5 mRNA] (PMID 28655636)
- 2-methyl-2H-pyrazole-3-carboxylic acid (2-methyl-4-o-tolylazophenyl)amide inhibits the reaction [Vehicle Emissions results in decreased expression of HCST mRNA] (PMID 28655636)
- benzyloxycarbonylleucyl-leucyl-leucine aldehyde inhibits the reaction [Vehicle Emissions results in increased degradation of HDAC1 protein] (PMID 17395887)
- HDAC1 protein inhibits the reaction [Vehicle Emissions results in increased expression of PTGS2 protein] (PMID 17395887)
- 2-methyl-2H-pyrazole-3-carboxylic acid (2-methyl-4-o-tolylazophenyl)amide inhibits the reaction [Vehicle Emissions results in increased expression of HDHD3 mRNA] (PMID 28655636)
- oxidized-L-alpha-1-palmitoyl-2-arachidonoyl-sn-glycero-3-phosphorylcholine promotes the reaction [Vehicle Emissions affects the expression of HERPUD1 mRNA] (PMID 17655762)
- Vehicle Emissions promotes the reaction [oxidized-L-alpha-1-palmitoyl-2-arachidonoyl-sn-glycero-3-phosphorylcholine affects the expression of HERPUD1 mRNA] (PMID 17655762)
- [Vehicle Emissions results in increased abundance of Particulate Matter] which results in increased expression of HES2 mRNA (PMID 38156290)
- 2-methyl-2H-pyrazole-3-carboxylic acid (2-methyl-4-o-tolylazophenyl)amide inhibits the reaction [Vehicle Emissions affects the expression of HEXIM2 mRNA] (PMID 28655636)
- HFE gene polymorphism affects the susceptibility to Vehicle Emissions (PMID 20194081)
- [Vehicle Emissions results in increased abundance of Particulate Matter] which results in decreased expression of HGS mRNA (PMID 36877189)
- [Vehicle Emissions results in increased abundance of Particulate Matter] which results in decreased expression of HHAT mRNA (PMID 36877189)
- [Vehicle Emissions results in increased abundance of Particulate Matter] which results in decreased expression of HHIP mRNA (PMID 38156290)
- [Vehicle Emissions results in increased abundance of Nitrogen Dioxide] which results in decreased methylation of HIBADH gene (PMID 27448387)
- Vehicle Emissions inhibits the reaction [[Oxygen deficiency co-treated with Glucose deficiency] results in increased expression of HIF1A protein] (PMID 28400208)
- 2-methyl-2H-pyrazole-3-carboxylic acid (2-methyl-4-o-tolylazophenyl)amide inhibits the reaction [Vehicle Emissions results in decreased expression of HILPDA mRNA] (PMID 28655636)
- [Vehicle Emissions results in increased abundance of Particulate Matter] which results in increased expression of HIPK1 mRNA (PMID 36877189)
- [Vehicle Emissions results in increased abundance of Particulate Matter] which results in increased expression of HIPK3 mRNA (PMID 36877189)
- [Vehicle Emissions results in increased abundance of Particulate Matter] which results in increased expression of HIVEP3 mRNA (PMID 36877189)
- [Vehicle Emissions results in increased abundance of Particulate Matter] which results in increased expression of HK1 mRNA (PMID 36877189)
- [Vehicle Emissions results in increased abundance of Particulate Matter] which results in increased expression of HK2 mRNA (PMID 38156290)
- [Allergens co-treated with Vehicle Emissions] results in increased expression of HLA-A mRNA (PMID 27283384)
- [Vehicle Emissions results in increased abundance of Particulate Matter] which results in increased expression of HLA-A mRNA (PMID 36877189)
- [Allergens co-treated with Vehicle Emissions] results in increased expression of HLA-B mRNA (PMID 27283384)
- [Allergens co-treated with Vehicle Emissions] results in increased expression of HLA-C mRNA (PMID 27283384)
- oxidized-L-alpha-1-palmitoyl-2-arachidonoyl-sn-glycero-3-phosphorylcholine promotes the reaction [Vehicle Emissions affects the expression of HLA-C mRNA] (PMID 17655762)
- Vehicle Emissions promotes the reaction [oxidized-L-alpha-1-palmitoyl-2-arachidonoyl-sn-glycero-3-phosphorylcholine affects the expression of HLA-C mRNA] (PMID 17655762)
- [Air Pollutants, Occupational results in increased abundance of Vehicle Emissions] which results in increased expression of HLA-DMA mRNA (PMID 27809917)
- [Allergens co-treated with Vehicle Emissions] results in increased expression of HLA-DRB1 mRNA (PMID 27283384)
- [Allergens co-treated with Vehicle Emissions] results in increased expression of HLA-DRB3 mRNA (PMID 27283384)
- [Vehicle Emissions results in increased abundance of Particulate Matter] which results in increased expression of HLTF mRNA (PMID 36877189)
- [[Vehicle Emissions results in increased abundance of Air Pollutants] which results in increased abundance of Particulate Matter] which results in increased expression of HMG20A mRNA (PMID 29980036)
- [Vehicle Emissions results in increased abundance of Particulate Matter] which results in decreased expression of HMGA1 mRNA (PMID 36877189)
- [Vehicle Emissions results in increased abundance of Particulate Matter] which results in increased expression of HMGB1 protein (PMID 34852269)
- [Vehicle Emissions results in increased abundance of Particulate Matter] which results in increased expression of HMGB3 mRNA (PMID 36877189)
- Acetylcysteine inhibits the reaction [Vehicle Emissions analog results in increased expression of HMOX1 protein] (PMID 16890772)
- Acetylcysteine inhibits the reaction [[Vehicle Emissions results in increased abundance of Particulate Matter] which results in increased expression of HMOX1 mRNA] (PMID 32525552)
- Acetylcysteine inhibits the reaction [[Vehicle Emissions results in increased abundance of Particulate Matter] which results in increased expression of HMOX1 protein] (PMID 28013216, 32525552)
- Acetylcysteine inhibits the reaction [Vehicle Emissions results in increased expression of HMOX1 protein] (PMID 22507881)
- Ascorbic Acid inhibits the reaction [[Vehicle Emissions results in increased abundance of Particulate Matter] which results in increased expression of HMOX1 mRNA] (PMID 32525552)
- Biofuels inhibits the reaction [Vehicle Emissions results in decreased expression of HMOX1 mRNA] (PMID 30738890)
- cobaltiprotoporphyrin promotes the reaction [Vehicle Emissions analog results in increased expression of HMOX1 mRNA] (PMID 25620054)
- EM703 inhibits the reaction [Vehicle Emissions results in increased expression of HMOX1 mRNA] (PMID 23291319)
- Erythromycin inhibits the reaction [Vehicle Emissions results in increased expression of HMOX1 mRNA] (PMID 23291319)
- NFE2L2 protein affects the reaction [Vehicle Emissions results in increased expression of HMOX1 mRNA] (PMID 32111854)
- oxidized-L-alpha-1-palmitoyl-2-arachidonoyl-sn-glycero-3-phosphorylcholine promotes the reaction [Vehicle Emissions affects the expression of HMOX1 mRNA] (PMID 17655762)
- oxidized-L-alpha-1-palmitoyl-2-arachidonoyl-sn-glycero-3-phosphorylcholine promotes the reaction [Vehicle Emissions results in increased expression of HMOX1 protein] (PMID 17655762)
- [Oxygen co-treated with Glucose] promotes the reaction [Vehicle Emissions promotes the reaction [[Oxygen deficiency co-treated with Glucose deficiency] results in increased expression of HMOX1 protein]] (PMID 28400208)
- [Quartz co-treated with Vehicle Emissions] results in increased expression of HMOX1 mRNA (PMID 35189914)
- tin protoporphyrin IX inhibits the reaction [Vehicle Emissions results in increased expression of HMOX1 protein] (PMID 22507881)
- tin protoporphyrin IX promotes the reaction [Vehicle Emissions analog results in increased expression of HMOX1 mRNA] (PMID 25620054)
- [Vehicle Emissions co-treated with Biofuels] results in increased expression of HMOX1 mRNA (PMID 30738890)
- Vehicle Emissions promotes the reaction [Minerals results in increased expression of HMOX1 mRNA] (PMID 35189914)
- Vehicle Emissions promotes the reaction [oxidized-L-alpha-1-palmitoyl-2-arachidonoyl-sn-glycero-3-phosphorylcholine affects the expression of HMOX1 mRNA] (PMID 17655762)
- Vehicle Emissions promotes the reaction [oxidized-L-alpha-1-palmitoyl-2-arachidonoyl-sn-glycero-3-phosphorylcholine results in increased expression of HMOX1 protein] (PMID 17655762)
- Vehicle Emissions promotes the reaction [[Oxygen deficiency co-treated with Glucose deficiency] results in increased expression of HMOX1 protein] (PMID 28400208)
- Vehicle Emissions promotes the reaction [Quartz results in increased expression of HMOX1 mRNA] (PMID 35189914)
- [Vehicle Emissions results in increased abundance of Particulate Matter] which results in increased expression of HMOX1 mRNA (PMID 29716632, 32525552, 38156290)
- [Vehicle Emissions results in increased abundance of Particulate Matter] which results in increased expression of HMOX1 protein (PMID 28013216, 32525552)
- [Vehicle Emissions results in increased abundance of Soot] which results in increased expression of HMOX1 mRNA (PMID 35736886)
- Vehicle Emissions results in increased expression of and results in increased secretion of HMOX1 protein (PMID 30081072)
- [Vehicle Emissions results in increased abundance of Particulate Matter] which results in decreased expression of HNRNPA3 mRNA (PMID 36877189)
- [[Vehicle Emissions results in increased abundance of Air Pollutants] which results in increased abundance of Nitrogen Dioxide] which affects the methylation of HOXA11 gene (PMID 38573328)
- [[Vehicle Emissions results in increased abundance of Air Pollutants] which results in increased abundance of Nitrogen Dioxide] which affects the methylation of HOXA11-AS gene (PMID 38573328)
- [[Vehicle Emissions results in increased abundance of Air Pollutants] which results in increased abundance of Nitrogen Dioxide] which affects the methylation of HOXA4 gene (PMID 38573328)
- [[Vehicle Emissions results in increased abundance of Air Pollutants] which results in increased abundance of Nitrogen Dioxide] which affects the methylation of HOXA5 gene (PMID 38573328)
- [[Vehicle Emissions results in increased abundance of Air Pollutants] which results in increased abundance of Nitrogen Dioxide] which affects the methylation of HOXA6 gene (PMID 38573328)
- [[Vehicle Emissions results in increased abundance of Air Pollutants] which results in increased abundance of Nitrogen Dioxide] which affects the methylation of HOXB6 gene (PMID 38573328)
- oxidized-L-alpha-1-palmitoyl-2-arachidonoyl-sn-glycero-3-phosphorylcholine promotes the reaction [Vehicle Emissions affects the expression of HPSE mRNA] (PMID 17655762)
- Vehicle Emissions promotes the reaction [oxidized-L-alpha-1-palmitoyl-2-arachidonoyl-sn-glycero-3-phosphorylcholine affects the expression of HPSE mRNA] (PMID 17655762)
- HRAS protein results in increased susceptibility to Vehicle Emissions (PMID 11516524)
- 2-methyl-2H-pyrazole-3-carboxylic acid (2-methyl-4-o-tolylazophenyl)amide inhibits the reaction [Vehicle Emissions affects the expression of HSD11B1L mRNA] (PMID 28655636)
- 2-methyl-2H-pyrazole-3-carboxylic acid (2-methyl-4-o-tolylazophenyl)amide inhibits the reaction [Vehicle Emissions results in increased expression of HSD17B4 mRNA] (PMID 28655636)
- Acetylcysteine inhibits the reaction [Vehicle Emissions affects the localization of HSF1 protein] (PMID 17922515)
- [Air Pollutants, Occupational results in increased abundance of Vehicle Emissions] which results in increased expression of HSP90AA1 mRNA (PMID 27809917)
- oxidized-L-alpha-1-palmitoyl-2-arachidonoyl-sn-glycero-3-phosphorylcholine promotes the reaction [Vehicle Emissions affects the expression of HSP90AA1 mRNA] (PMID 17655762)
- Vehicle Emissions promotes the reaction [oxidized-L-alpha-1-palmitoyl-2-arachidonoyl-sn-glycero-3-phosphorylcholine affects the expression of HSP90AA1 mRNA] (PMID 17655762)
- oxidized-L-alpha-1-palmitoyl-2-arachidonoyl-sn-glycero-3-phosphorylcholine promotes the reaction [Vehicle Emissions affects the expression of HSP90AB1 mRNA] (PMID 17655762)
- Vehicle Emissions promotes the reaction [oxidized-L-alpha-1-palmitoyl-2-arachidonoyl-sn-glycero-3-phosphorylcholine affects the expression of HSP90AB1 mRNA] (PMID 17655762)
- [Vehicle Emissions results in increased abundance of Particulate Matter] which results in increased expression of HSP90B1 mRNA (PMID 36877189)
- oxidized-L-alpha-1-palmitoyl-2-arachidonoyl-sn-glycero-3-phosphorylcholine promotes the reaction [Vehicle Emissions affects the expression of HSPA1A mRNA] (PMID 17655762)
- Vehicle Emissions promotes the reaction [oxidized-L-alpha-1-palmitoyl-2-arachidonoyl-sn-glycero-3-phosphorylcholine affects the expression of HSPA1A mRNA] (PMID 17655762)
- oxidized-L-alpha-1-palmitoyl-2-arachidonoyl-sn-glycero-3-phosphorylcholine promotes the reaction [Vehicle Emissions affects the expression of HSPA1B mRNA] (PMID 17655762)
- Vehicle Emissions promotes the reaction [oxidized-L-alpha-1-palmitoyl-2-arachidonoyl-sn-glycero-3-phosphorylcholine affects the expression of HSPA1B mRNA] (PMID 17655762)
- oxidized-L-alpha-1-palmitoyl-2-arachidonoyl-sn-glycero-3-phosphorylcholine promotes the reaction [Vehicle Emissions affects the expression of HSPA4L mRNA] (PMID 17655762)
- Vehicle Emissions promotes the reaction [oxidized-L-alpha-1-palmitoyl-2-arachidonoyl-sn-glycero-3-phosphorylcholine affects the expression of HSPA4L mRNA] (PMID 17655762)
- [Air Pollutants, Occupational results in increased abundance of Vehicle Emissions] which results in increased expression of HSPA8 mRNA (PMID 27809917)
- oxidized-L-alpha-1-palmitoyl-2-arachidonoyl-sn-glycero-3-phosphorylcholine promotes the reaction [Vehicle Emissions affects the expression of HSPA8 mRNA] (PMID 17655762)
- Vehicle Emissions promotes the reaction [oxidized-L-alpha-1-palmitoyl-2-arachidonoyl-sn-glycero-3-phosphorylcholine affects the expression of HSPA8 mRNA] (PMID 17655762)
- [Vehicle Emissions results in increased abundance of Particulate Matter] which results in increased expression of HSPA8 mRNA (PMID 36877189)
- oxidized-L-alpha-1-palmitoyl-2-arachidonoyl-sn-glycero-3-phosphorylcholine promotes the reaction [Vehicle Emissions affects the expression of HSPB1 mRNA] (PMID 17655762)
- Vehicle Emissions promotes the reaction [oxidized-L-alpha-1-palmitoyl-2-arachidonoyl-sn-glycero-3-phosphorylcholine affects the expression of HSPB1 mRNA] (PMID 17655762)
- oxidized-L-alpha-1-palmitoyl-2-arachidonoyl-sn-glycero-3-phosphorylcholine promotes the reaction [Vehicle Emissions affects the expression of HSPD1 mRNA] (PMID 17655762)
- Vehicle Emissions promotes the reaction [oxidized-L-alpha-1-palmitoyl-2-arachidonoyl-sn-glycero-3-phosphorylcholine affects the expression of HSPD1 mRNA] (PMID 17655762)
- oxidized-L-alpha-1-palmitoyl-2-arachidonoyl-sn-glycero-3-phosphorylcholine promotes the reaction [Vehicle Emissions affects the expression of HSPE1 mRNA] (PMID 17655762)
- Vehicle Emissions promotes the reaction [oxidized-L-alpha-1-palmitoyl-2-arachidonoyl-sn-glycero-3-phosphorylcholine affects the expression of HSPE1 mRNA] (PMID 17655762)
- [Vehicle Emissions results in increased abundance of Particulate Matter] which results in increased expression of HTRA3 mRNA (PMID 38156290)
- [Vehicle Emissions results in increased abundance of Particulate Matter] which results in increased expression of HYAL3 mRNA (PMID 36877189)
- [Vehicle Emissions results in increased abundance of Particulate Matter] which results in increased expression of ICA1 mRNA (PMID 36877189)
- Acetylcysteine inhibits the reaction [Vehicle Emissions results in increased expression of ICAM1 mRNA] (PMID 10792388)
- Acetylcysteine inhibits the reaction [Vehicle Emissions results in increased expression of ICAM1 protein] (PMID 10792388)
- [Allergens co-treated with Vehicle Emissions] results in increased expression of ICAM1 mRNA (PMID 27283384)
- alpha-Tocopherol inhibits the reaction [Vehicle Emissions results in increased expression of ICAM1 protein] (PMID 22313677)
- BAY 11-7085 inhibits the reaction [Vehicle Emissions results in increased expression of ICAM1 protein] (PMID 22313677)
- cobaltiprotoporphyrin promotes the reaction [Vehicle Emissions analog results in increased expression of ICAM1 mRNA] (PMID 25620054)
- Particulate Matter inhibits the reaction [Vehicle Emissions results in increased expression of ICAM1 protein] (PMID 10792388)
- prolinedithiocarbamate inhibits the reaction [Vehicle Emissions results in increased expression of ICAM1 mRNA] (PMID 10792388)
- prolinedithiocarbamate inhibits the reaction [Vehicle Emissions results in increased expression of ICAM1 protein] (PMID 10792388)
- SB 203580 inhibits the reaction [Vehicle Emissions results in increased expression of ICAM1 mRNA] (PMID 10792388)
- SB 203580 inhibits the reaction [Vehicle Emissions results in increased expression of ICAM1 protein] (PMID 10792388)
- tin protoporphyrin IX promotes the reaction [Vehicle Emissions analog results in increased expression of ICAM1 mRNA] (PMID 25620054)
- Vehicle Emissions analog inhibits the reaction [Lipopolysaccharides results in increased expression of ICAM1 protein] (PMID 16890772)
- [Vehicle Emissions results in increased abundance of Particulate Matter] which results in increased expression of ICAM1 mRNA (PMID 28013216)
- [Vehicle Emissions results in increased abundance of Particulate Matter] which results in decreased expression of ID1 mRNA (PMID 38156290)
- [Vehicle Emissions results in increased abundance of Particulate Matter] which results in decreased expression of ID3 mRNA (PMID 38156290)
- [Vehicle Emissions results in increased abundance of Particulate Matter] which results in decreased expression of IER2 mRNA (PMID 36877189)
- oxidized-L-alpha-1-palmitoyl-2-arachidonoyl-sn-glycero-3-phosphorylcholine promotes the reaction [Vehicle Emissions affects the expression of IER3 mRNA] (PMID 17655762)
- Vehicle Emissions promotes the reaction [oxidized-L-alpha-1-palmitoyl-2-arachidonoyl-sn-glycero-3-phosphorylcholine affects the expression of IER3 mRNA] (PMID 17655762)
- [Vehicle Emissions results in increased abundance of Particulate Matter] which results in increased expression of IER3 mRNA (PMID 38156290)
- 2-methyl-2H-pyrazole-3-carboxylic acid (2-methyl-4-o-tolylazophenyl)amide inhibits the reaction [Vehicle Emissions results in decreased expression of IFI27 mRNA] (PMID 28655636)
- [Vehicle Emissions results in increased abundance of Particulate Matter] which results in increased expression of IFI27 mRNA (PMID 36877189)
- 2-methyl-2H-pyrazole-3-carboxylic acid (2-methyl-4-o-tolylazophenyl)amide inhibits the reaction [Vehicle Emissions results in decreased expression of IFI44L mRNA] (PMID 28655636)
- oxidized-L-alpha-1-palmitoyl-2-arachidonoyl-sn-glycero-3-phosphorylcholine promotes the reaction [Vehicle Emissions affects the expression of IFITM3 mRNA] (PMID 17655762)
- Vehicle Emissions promotes the reaction [oxidized-L-alpha-1-palmitoyl-2-arachidonoyl-sn-glycero-3-phosphorylcholine affects the expression of IFITM3 mRNA] (PMID 17655762)
- [Allergens co-treated with Vehicle Emissions] results in increased expression of IFNAR2 mRNA (PMID 27283384)
- [Vehicle Emissions analog co-treated with Poly I-C] results in increased expression of IFNB1 mRNA (PMID 16399790)
- Wortmannin inhibits the reaction [[Vehicle Emissions analog co-treated with Poly I-C] results in increased expression of IFNB1 mRNA] (PMID 16399790)
- [Lipopolysaccharides co-treated with Vehicle Emissions] results in decreased expression of IFNG protein (PMID 22345648)
- [Vehicle Emissions co-treated with Amb a I protein, Ambrosia artemisiifolia] results in decreased expression of IFNG mRNA (PMID 9036991)
- [Vehicle Emissions co-treated with Ionomycin co-treated with Tetradecanoylphorbol Acetate] results in increased expression of IFNG mRNA (PMID 29594315)
- [Vehicle Emissions co-treated with Lipopolysaccharides co-treated with IFNG protein] results in increased expression of TNF protein (PMID 27224998)
- [Vehicle Emissions co-treated with Ozone] results in decreased expression of IFNG protein (PMID 27058360)
- [Allergens co-treated with Vehicle Emissions] results in decreased expression of IFNGR1 mRNA (PMID 27283384)
- [Vehicle Emissions results in increased abundance of Particulate Matter] which results in decreased expression of IFNGR2 mRNA (PMID 36877189)
- 2-methyl-2H-pyrazole-3-carboxylic acid (2-methyl-4-o-tolylazophenyl)amide inhibits the reaction [Vehicle Emissions results in increased expression of IFT122 mRNA] (PMID 28655636)
